Text mining of the figure suggests these Homo sapiens genes: FLNA, IQGAP1, RACGAP1, RAC1

Caption: Recruitment of FLNa, IQGAP1 and RacGAP1 to active β1 integrin regulates Rac1 activity. Scheme representing a cycle of sequential integrin-mediated signalling events regulating Rac1 activation. Integrin–ECM engagement triggers an increase in Rac1 activity, most likely via the recruitment of a GEF (1). Rac1 activity levels increase to a maximum, and FLNa and IQGAP1 are recruited (2 and 3). FLNa and IQGAP1 recruit RacGAP1 to suppress Rac1 activity (3 and 4). Rac1 activation level is represented by a red gradient around its edge. Hypothetical activation and protein level of GEFs and GAPs are represented by the size of their nodes.
Paper: Rac1 is deactivated at integrin activation sites through an IQGAP1–filamin-A–RacGAP1 pathway. Guillaume Jacquemet, et al. J Cell Sci. 2013 Sep 15;126(18):4121-4135. PMC3772387, Fig. 8
Pathway figure: Recruitment of FLNa, IQGAP1 and RacGAP1 to active B1 integrin regulates Rac1 activity
